Pathway figure: Methylation of the PI3K/AKT/mTOR signaling pathway on tamoxifen
Paper: Crosstalk of methylation and tamoxifen in breast cancer (Review). Jin Shen, et al. Mol Med Rep. 2024 Oct;30(4). PMC11338244, F4
Candidate Homo sapiens genes, from OCR of the figure and alias matching: KRAS, PTEN, AK4, METTL3, PDK1, ATF3, SALL2, GDF15, TSC1, TSC2, DOK7, PITX2, RHEB, ERRFI1, ZDHHC22, H19, EZH2

Caption: Effects of methylation of the PI3K/AKT/mTOR signaling pathway on tamoxifen. The methylation-induced activation of the PI3K/AKT/mTOR signaling pathway leads to tamoxifen resistance. PIP2, phosphatidylinositol 4,5-bisphosphate; PIP3, phosphatidylinositol 3,4,5-trisphosphate; IRS, insulin receptor substrate; PTEN, phosphatase and tensin homolog; PDK1, 3-phosphoinositide-dependent protein kinase 1; TSC, tuberous sclerosis complex; mTORC1, target of rapamycin complex 1; H3K4, histone H3 lysine 4; MLL, mixed-lineage leukemia protein; SALL2, Sal-like protein 2; ZDHHC22, Zinc finger DHHC-type containing 22; METTL3, methyltransferase-like 3; AK4, adenylate kinase 4; ATF3, activating transcription factor-3; EZH2, enhancer of zester homolog 2; GDF15, Growth differentiation factor-1; DOK7, downstream of kinase 7; PITX2, paired-like homeodomain transcription factor 2; ERRFI1, ERBB receptor feedback inhibitor 1; TROP2, tumor-associated calcium signal transducer 2
